Organism: Escherichia coli K-12 MG1655
Source: RegulonDB 14.5
Location: 1950832-1952213, forward strand
Promoter sequences: the transcription start is the capital letter

Genes in order:
1. yecD (b1867): isochorismatase family protein YecD
2. yecE (b1868): DUF72 domain-containing protein YecE

Transcription units:
- yecD, yecE. Weak evidence.

Operon: yecDE
